Galactose metabolism in Saccharomyces cerevisiae S288C
Subsystem of yeast-GEM, a genome-scale metabolic model of Saccharomyces cerevisiae S288C, version 9.1.1. It holds 10 reactions and 6 genes.

1. ATP:alpha-D-galactose 1-phosphotransferase (r_4222)
   ATP + alpha-D-Galactose -> ADP + alpha-D-galactose 1-phosphate + H+  (cytoplasm)
   Genes: GAL3 [YDR009W]
   Note: added after new annotation (PR #142)

2. galactose-1-phosphate uridylyltransferase (r_0459), EC 2.7.7.12
   alpha-D-galactose 1-phosphate + H+ + UTP -> diphosphate + UDP-D-galactose  (cytoplasm)
   Genes: GAL7 [YBR018C]

3. UDPglucose 4-epimerase (r_1070), EC 5.1.3.2, 5.1.3.3
   UDP-D-glucose <-> UDP-D-galactose  (cytoplasm)
   Genes: GAL10 [YBR019C]
   Note: MetaNetX ID curated (PR #220) | KEGG ID curated (PR #220)

4. UDPglucose--hexose-1-phosphate uridylyltransferase (r_1071), EC 2.7.7.12
   alpha-D-galactose 1-phosphate + UDP-D-glucose <-> D-glucose 1-phosphate + UDP-D-galactose  (cytoplasm)
   Genes: GAL7 [YBR018C]
   Note: MetaNetX ID curated (PR #220)

5. UTP-glucose-1-phosphate uridylyltransferase (r_1084), EC 2.7.7.9
   D-glucose 1-phosphate + H+ + UTP <-> diphosphate + UDP-D-glucose  (cytoplasm)
   Genes: YHL012W or UGP1 [YKL035W]
   Evidence: PMID 7588797
   Note: MetaNetX ID curated (PR #220)

6. ATP:D-tagatose 6-phosphotransferase (r_4393), EC 2.7.1.101
   ATP + D-tagatose -> ADP + H+ + D-tagatofuranose 6-phosphate  (cytoplasm)
   Note: added after the Biolog update (PR #149); seed:rxn02094;D-tagatose_C Source

7. D-tagatose 6-phosphate 4-epimerase (r_4394)
   D-tagatofuranose 6-phosphate <-> D-fructose 6-phosphate  (cytoplasm)
   Note: added after the Biolog update (PR #149); D-tagatose_C Source

8. a-galactosidase (stachyose) (r_4585), EC 3.2.1.22
   H2O + stachyose -> D-galactose + raffinose  (cytoplasm)
   Note: metabolites observed in metabolomics data (PR #156)

9. galactokinase (r_0458), EC 2.7.1.6
   ATP + D-galactose -> ADP + alpha-D-galactose 1-phosphate + H+  (cytoplasm)
   Genes: GAL1 [YBR020W]

10. stachyose synthase (r_4586), EC 2.4.1.-
   sucrose + stachyose -> 2 raffinose  (cytoplasm)
   Note: metabolites observed in metabolomics data (PR #156)